Relations of Homo sapiens ethanol in Comparative Toxicogenomics Database, through Pathway Commons

ethanol is used to produce acetaldehyde [PMID 9982, 270680, 409715, 427099, 1755855, 1985938 and 20 more]; glutathione; nitric oxide; reactive oxygen species.
ethanol reacts with chelidonine.